Regulon: FapR regulon
Organism: Bacillus pumilus SAFR-032
Source: RegPrecise 3
Regulator type: Transcription factor
Regulation mode: repressor
Size: 10 genes in 5 operons
Method: comparative genomics reconstruction; positions are relative to the first gene's start codon
Biological process: Fatty acid biosynthesis
Effector: Malonyl-CoA
Regulator family: FapR
Regulator locus tag: BPUM_1487
Regulog: FapR - Bacillales

Regulated operons:
- fabI. Site: GATCAGGTACTAATAC at -49 (score 4.4). Genes: fabI (BPUM_1101): Enoyl-[acyl-carrier-protein] reductase [NADH] (EC 1.3.1.9).
- BPUM_0755. Site: AAATTAGTACTAAATA at -37 (score 4.8). Genes: BPUM_0755: Bifunctional nucleotide sugar epimerase/hydrolase.
- plsC. Site: TTTTTAGTACCAGGTA at -74 (score 4.7). Genes: plsC (BPUM_0903): 1-acyl-sn-glycerol-3-phosphate acyltransferase (EC 2.3.1.51).
- fabHA-fabF. Site: AAATTAGTACCAGATA at -70 (score 4.6). Genes: fabHA (BPUM_1057): 3-oxoacyl-[acyl-carrier-protein] synthase, KASIII (EC 2.3.1.41); fabF (BPUM_1058): 3-oxoacyl-[acyl-carrier-protein] synthase, KASII (EC 2.3.1.41).
- fapR-plsX-fabD-fabG-acpA. Site: CTATTAGTACCTAGTC at -41 (score 4.6). Genes: fapR (BPUM_1487): Transcriptional regulator of fatty acid biosynthesis; plsX (BPUM_1488): Fatty acid/phospholipid synthesis protein; fabD (BPUM_1489): Malonyl CoA-acyl carrier protein transacylase (EC 2.3.1.39); fabG (BPUM_1490): 3-oxoacyl-[acyl-carrier protein] reductase (EC 1.1.1.100); acpA (BPUM_1491): Acyl carrier protein.
